RNA-3-Cytidine-23-Cyclophosphate (cpd36734) in ModelSEED biochemistry

formula C9H10N3O10P2R, charge -2; SMILES *OP(=O)([O-])OC[C@H]1O[C@@H](n2ccc(N)nc2=O)[C@@H]2OP(=O)([O-])O[C@@H]21

Synonyms: an [RNA]-3'-cytidine-2',3'-cyclophosphate

MetaCyc RNA-3-Cytidine-23-Cyclophosphate

Formed in:
- RNA-Containing-Cytidine-Adenosine <=> H+ + 5prime-Hydroxy-Adenosine-3prime-RNA + RNA-3-Cytidine-23-Cyclophosphate (rxn41926)
- RNA-Containing-Cytidine <=> 5Prime-OH-Terminated-RNAs + RNA-3-Cytidine-23-Cyclophosphate (rxn46586)
Consumed in:
- H2O + RNA-3-Cytidine-23-Cyclophosphate <=> H+ + RNA-3prime-Cytidine-3prime-P (rxn46621)